SynGO synapse annotation of Itsn1
GO-CAM causal activity model. Organism: Mus musculus.
Rationale: The authors used confocal (figure 1a) and superresolution stimulated emission depletion (STED) microscopy (figure 1-b-d) iin situ by preparing thin sections from the mature mouse calyx of Held. Immunostaining for the active zone protein bassoon revealed punctuate signals representing sites for rapid neurotransmitter release along the cup-like calyx terminal and at small conventional boutons. Intersectin was found at the calyx terminal. High-magnification STED imaging revealed a subset of intersectin puncta that overlapped with bassoon-containing AZs whereas a large fraction of intersectin puncta was also located peripheral to the bassoon hot spots in a non random manner. 17/11/2017 Pim - I have allowed annotation to the 'endocytic zone' because a concentration of the known endocytic protein intersectin 1 is demonstrated in close association to the active zone. Moreover the authors themselves claim as much: "Our data indicate a role for the endocytic scaffold intersectin in fast neurotransmitter release...". Experimental description: From the results, "...we first explored the subsynaptic distribution of intersectin by confocal and superresolution stimulated emission depletion (STED) microscopy in situ by preparing thin sections from the mature mouse calyx of Held...".
Gene products: Itsn1

Annotated activities:
1. activity of Itsn1 [confocal microscopy, immunodetection assay, super-resolution microscopy: PMID 23633571]
   occurs in: presynaptic endocytic zone (part of calyx of Held) [PMID 23633571]